A KEGG module

## Reaction steps
(1) L-Methionine => S-Adenosyl-L-methionine. Orthophosphate + Diphosphate + S-Adenosyl-L-methionine <=> ATP + L-Methionine + H2O (R00177, EC 2.5.1.6); catalysed by S-adenosylmethionine synthetase (metK, MAT, K00789). Genes: human MAT2B, MAT1A, MAT2A; budding yeast SAM2, SAM1; Arabidopsis SAM1, MAT3, MTO3, SAM-2; E. coli metK.
(2) S-Adenosyl-L-methionine => S-Adenosylmethioninamine. S-Adenosyl-L-methionine + H+ <=> S-Adenosylmethioninamine + CO2 (R00178, EC 4.1.1.50); catalysed by S-adenosylmethionine decarboxylase (speD, AMD1, K01611). Genes: human AMD1; budding yeast SPE2; Arabidopsis SAMDC, AT3G25570, AT5G15950, BUD2; E. coli speD.
(3) S-Adenosylmethioninamine => 5'-Methylthioadenosine. S-Adenosylmethioninamine + Putrescine <=> 5'-Methylthioadenosine + Spermidine (R01920, EC 2.5.1.16); catalysed by spermidine synthase (speE, SRM, K00797). Genes: human SRM; budding yeast SPE3; Arabidopsis SPDS1, SPDS2, SPDS3; E. coli speE.
(4) 5'-Methylthioadenosine => 5-Methylthio-D-ribose. 5'-Methylthioadenosine + H2O <=> Adenine + 5-Methylthio-D-ribose (R01401, EC 3.2.2.16, 3.2.2.9); catalysed by adenosylhomocysteine nucleosidase (mtnN, mtn, K01243), 5'-methylthioadenosine nucleosidase (MTN, K01244). Genes: Arabidopsis AT4G34840, MTN1; E. coli mtn.
(5) 5-Methylthio-D-ribose => S-Methyl-5-thio-D-ribose 1-phosphate. ATP + 5-Methylthio-D-ribose <=> ADP + S-Methyl-5-thio-D-ribose 1-phosphate (R04143, EC 2.7.1.100); catalysed by 5-methylthioribose kinase (mtnK, K00899). Genes: Arabidopsis MTK.
- Alternative to steps 4-5: 5'-Methylthioadenosine => S-Methyl-5-thio-D-ribose 1-phosphate. 5'-Methylthioadenosine + Orthophosphate <=> Adenine + S-Methyl-5-thio-D-ribose 1-phosphate (R01402, EC 2.4.2.28); catalysed by 5'-methylthioadenosine phosphorylase (mtaP, MTAP, K00772), purine-nucleoside/S-methyl-5'-thioadenosine phosphorylase / adenosine deaminase (LACC1, yfiH, K05810). Genes: human MTAP, LACC1; budding yeast MEU1; E. coli yfiH.
(6) S-Methyl-5-thio-D-ribose 1-phosphate => S-Methyl-5-thio-D-ribulose 1-phosphate. S-Methyl-5-thio-D-ribose 1-phosphate <=> S-Methyl-5-thio-D-ribulose 1-phosphate (R04420, EC 5.3.1.23); catalysed by methylthioribose-1-phosphate isomerase (mtnA, K08963). Genes: human MRI1; budding yeast MRI1; Arabidopsis AT2G05830.
(7) S-Methyl-5-thio-D-ribulose 1-phosphate => 2,3-Diketo-5-methylthiopentyl-1-phosphate. S-Methyl-5-thio-D-ribulose 1-phosphate <=> 2,3-Diketo-5-methylthiopentyl-1-phosphate + H2O (R07392, EC 4.2.1.109); catalysed by methylthioribulose-1-phosphate dehydratase (mtnB, K08964), methylthioribulose 1-phosphate dehydratase / enolase-phosphatase E1 (DEP1, K16054). Genes: human APIP; budding yeast MDE1; Arabidopsis AT5G53850.
(8) 2,3-Diketo-5-methylthiopentyl-1-phosphate => 2-Hydroxy-3-keto-5-methylthiopentenyl-1-phosphate. 2,3-Diketo-5-methylthiopentyl-1-phosphate <=> 2-Hydroxy-3-keto-5-methylthiopentenyl-1-phosphate (R07393, EC 3.1.3.77, 5.3.2.5); catalysed by 2,3-diketo-5-methylthiopentyl-1-phosphate enolase (mtnW, K08965).
(9) 2-Hydroxy-3-keto-5-methylthiopentenyl-1-phosphate => 1,2-Dihydroxy-5-(methylthio)pent-1-en-3-one. 2-Hydroxy-3-keto-5-methylthiopentenyl-1-phosphate + H2O <=> 1,2-Dihydroxy-5-(methylthio)pent-1-en-3-one + Orthophosphate (R07394, EC 3.1.3.77, 3.1.3.87); catalysed by 2-hydroxy-3-keto-5-methylthiopentenyl-1-phosphate phosphatase (mtnX, K08966).
- Alternative to steps 8-9: 2,3-Diketo-5-methylthiopentyl-1-phosphate => 1,2-Dihydroxy-5-(methylthio)pent-1-en-3-one. 2,3-Diketo-5-methylthiopentyl-1-phosphate + H2O <=> 1,2-Dihydroxy-5-(methylthio)pent-1-en-3-one + Orthophosphate (R07395, EC 3.1.3.77); catalysed by enolase-phosphatase E1 (mtnC, ENOPH1, K09880), methylthioribulose 1-phosphate dehydratase / enolase-phosphatase E1 (DEP1, K16054). Genes: human ENOPH1; budding yeast UTR4; Arabidopsis AT5G53850.
(10) 1,2-Dihydroxy-5-(methylthio)pent-1-en-3-one => 4-Methylthio-2-oxobutanoic acid. 1,2-Dihydroxy-5-(methylthio)pent-1-en-3-one + Oxygen <=> 4-Methylthio-2-oxobutanoic acid + Formate (R07364, EC 1.13.11.54); catalysed by 1,2-dihydroxy-3-keto-5-methylthiopentene dioxygenase (mtnD, mtnZ, K08967). Genes: human ADI1; budding yeast ADI1; Arabidopsis ARD3, ATARD2, ARD1, ARD4.
(11) 4-Methylthio-2-oxobutanoic acid => L-Methionine. 4-Methylthio-2-oxobutanoic acid + L-Glutamate <=> L-Methionine + 2-Oxoglutarate (R07396, EC 2.6.1.5, 2.6.1.57); catalysed by tyrosine aminotransferase (TAT, K00815), aromatic-amino-acid transaminase (tyrB, K00832). Genes: human TAT; Arabidopsis TAT3, AT4G23590, AT4G28410, AT4G28420, AT5G36160, TAT7; E. coli tyrB. Alternatively: L-Glutamine + 4-Methylthio-2-oxobutanoic acid <=> 2-Oxoglutaramate + L-Methionine (R12507, EC 2.6.1.117); catalysed by L-glutamine---4-(methylsulfanyl)-2-oxobutanoate aminotransferase (mtnE, mtnV, K08969), L-glutamine---4-(methylsulfanyl)-2-oxobutanoate aminotransferase (GTK, K23977). Genes: Arabidopsis AT1G77670.

## Required orthologs, block by block
(1) S-adenosylmethionine synthetase (metK, MAT, K00789)
(2) S-adenosylmethionine decarboxylase (speD, AMD1, K01611)
(3) spermidine synthase (speE, SRM, K00797)
(4) [adenosylhomocysteine nucleosidase (mtnN, mtn, K01243) or 5'-methylthioadenosine nucleosidase (MTN, K01244)], then [5-methylthioribose kinase (mtnK, K00899) or [5'-methylthioadenosine phosphorylase (mtaP, MTAP, K00772) or purine-nucleoside/S-methyl-5'-thioadenosine phosphorylase / adenosine deaminase (LACC1, yfiH, K05810)]]
(5) methylthioribose-1-phosphate isomerase (mtnA, K08963)
(6) [methylthioribulose 1-phosphate dehydratase / enolase-phosphatase E1 (DEP1, K16054) or methylthioribulose-1-phosphate dehydratase (mtnB, K08964)], then [[enolase-phosphatase E1 (mtnC, ENOPH1, K09880) or 2,3-diketo-5-methylthiopentyl-1-phosphate enolase (mtnW, K08965)], then 2-hydroxy-3-keto-5-methylthiopentenyl-1-phosphate phosphatase (mtnX, K08966)]
(7) 1,2-dihydroxy-3-keto-5-methylthiopentene dioxygenase (mtnD, mtnZ, K08967)
(8) tyrosine aminotransferase (TAT, K00815) or L-glutamine---4-(methylsulfanyl)-2-oxobutanoate aminotransferase (mtnE, mtnV, K08969) or L-glutamine---4-(methylsulfanyl)-2-oxobutanoate aminotransferase (GTK, K23977) or aromatic-amino-acid transaminase (tyrB, K00832) or aromatic amino acid aminotransferase I / 2-aminoadipate transaminase (ARO8, K00838)

## Logical definition
K00789 K01611 K00797 ((K01243,K01244) K00899,(K00772,K05810)) K08963 (K16054,K08964 (K09880,K08965 K08966)) K08967 (K00815,K08969,K23977,K00832,K00838)

## Organisms with the complete set
- 1615 genomes: Bacteria 875, Animals 472, Plants 159, Fungi 96, Protists 13
- Including Homo sapiens (human), Mus musculus (house mouse), Drosophila melanogaster (fruit fly), Caenorhabditis elegans (nematode), Saccharomyces cerevisiae (budding yeast), Arabidopsis thaliana (thale cress), Bacillus subtilis subsp. subtilis 168

This module is Methionine salvage pathway.
KEGG module M00034
Class: Pathway modules > Amino acid metabolism > Cysteine and methionine metabolism

## Pathways
- Cysteine and methionine metabolism (map00270)
- Metabolic pathways (map01100)
